Organisms with evidence: Escherichia coli K-12 substr. MG1655, Salmonella enterica enterica serovar Typhimurium
Source: MetaCyc
The source copy stores no step order; order and directions below are inferred from shared metabolites.

Steps:
1. 5-phospho-α-D-ribose 1-diphosphate + L-glutamine + H2O <=> 5-phospho-β-D-ribosylamine + diphosphate + L-glutamate (EC 2.4.2.14)
   enzyme: amidophosphoribosyltransferase [Escherichia coli], encoded by purF (b2312); cofactors: Mg2+; activated by GDP, GTP; inhibited by 6-diazo-5-oxo-L-norleucine, p-mercuribenzoate, L-2-amino-4-oxo-5-chloropentanoate, iodoacetamide, AMP (competitive), ADP, GMP (competitive), IMP, GMP (allosteric), XMP; located in cytosol
   enzyme: phosphoribosylpyrophosphate amidotransferase [Saccharomyces cerevisiae], encoded by ADE4 (YMR300C); cofactors: Mg2+; inhibited by GTP, Co2+, Zn2+, Fe2+, Ca2+, ITP, ATP, AMP (allosteric), ADP (competitive)
   enzyme: amidophosphoribosyltransferase [Homo sapiens], encoded by PPAT (Q06203)
   enzyme: phosphoribosylpyrophosphate amidotransferase [Saccharomyces cerevisiae], encoded by ADE4 (YMR300C); cofactors: Mg2+; inhibited by ITP, GTP, ATP, AMP (allosteric), Co2+, Ca2+, Zn2+, ADP (competitive), Fe2+
2. 5-phospho-β-D-ribosylamine + ATP + glycine => H+ + ADP + phosphate + N1-(5-phospho-β-D-ribosyl)glycinamide (EC 6.3.4.13)
   enzyme: phosphoribosylglycinamide ligase [Homo sapiens], encoded by GART (P22102); located in cytoplasm
   enzyme: phosphoribosylglycinamidine synthetase [Saccharomyces cerevisiae], encoded by ADE5,7 (YGL234W); cofactors: Mg2+, K+; inhibited by AMP (competitive)
   enzyme: phosphoribosylamine—glycine ligase [Escherichia coli], encoded by purD (b4005); inhibited by 5-phospho-β-D-ribosylamine (competitive), β-alanine (competitive), adenosine 5'[β,γ-methylene]triphosphate (competitive); located in cytosol
3. N1-(5-phospho-β-D-ribosyl)glycinamide + formate + ATP => H+ + N2-formyl-N1-(5-phospho-β-D-ribosyl)glycinamide + ADP + phosphate (EC 6.3.1.21)
   enzyme: phosphoribosylglycinamide formyltransferase [Methanocaldococcus jannaschii], encoded by purT (MJ1486)
   enzyme: phosphoribosylglycinamide formyltransferase [Escherichia coli], encoded by purT (b1849); cofactors: Co2+, Mn2+, Mg2+; located in cytosol
4. ATP + N2-formyl-N1-(5-phospho-β-D-ribosyl)glycinamide + L-glutamine + H2O => H+ + L-glutamate + ADP + phosphate + 2-(formamido)-N1-(5-phospho-β-D-ribosyl)acetamidine (EC 6.3.5.3)
   enzyme: phosphoribosylformylglycinamidine synthase [Homo sapiens], encoded by PFAS (O15067); located in cytoplasm
   enzyme: phosphoribosylformylglycinamidine synthetase [Saccharomyces cerevisiae], encoded by ADE6 (YGR061C); located in cytoplasm
   enzyme: phosphoribosylformylglycinamide synthetase [Escherichia coli], encoded by purL (b2557); cofactors: Mg2+; located in cytosol
5. ATP + 2-(formamido)-N1-(5-phospho-β-D-ribosyl)acetamidine => H+ + ADP + phosphate + 5-amino-1-(5-phospho-β-D-ribosyl)imidazole (EC 6.3.3.1)
   enzyme: phosphoribosylaminoimidazole synthetase [Homo sapiens], encoded by GART (P22102); located in cytoplasm
   enzyme: phosphoribosylformylglycinamidine cyclo-ligase [Saccharomyces cerevisiae], encoded by ADE5,7 (YGL234W); cofactors: Mg2+, K+; inhibited by AMP (competitive)
   enzyme: phosphoribosylformylglycinamide cyclo-ligase [Escherichia coli], encoded by purM (b2499); cofactors: K+, Mg2+; inhibited by ADP, 5-amino-1-(5-phospho-β-D-ribosyl)imidazole, phosphate, ADP (competitive); located in cytosol
6. 5-amino-1-(5-phospho-β-D-ribosyl)imidazole + ATP + hydrogencarbonate => 2 H+ + N5-carboxyaminoimidazole ribonucleotide + ADP + phosphate (EC 6.3.4.18)
   enzyme: 5-(carboxyamino)imidazole ribonucleotide synthase [Escherichia coli], encoded by purK (b0522); located in cytosol
7. N5-carboxyaminoimidazole ribonucleotide => 5-amino-1-(5-phospho-D-ribosyl)imidazole-4-carboxylate (EC 5.4.99.18)
   enzyme: N5-carboxyaminoimidazole ribonucleotide mutase [Escherichia coli], encoded by purE (b0523); inhibited by 4-nitro-5-aminoimidazole ribonucleotide; located in cytosol
8. ATP + 5-amino-1-(5-phospho-D-ribosyl)imidazole-4-carboxylate + L-aspartate => H+ + ADP + phosphate + 5'-phosphoribosyl-4-(N-succinocarboxamide)-5-aminoimidazole (EC 6.3.2.6)
   enzyme: phosphoribosylaminoimidazole-succinocarboxamide synthase [Homo sapiens], encoded by PAICS (P22234); located in cytoplasm
   enzyme: phosphoribosylaminoimidazole-succinocarboxamide synthase [Escherichia coli], encoded by purC (b2476); inhibited by maleate (competitive), IMP (competitive); located in cytosol
   enzyme: phosphoribosylamidoimidazole-succinocarboxamide synthetase [Saccharomyces cerevisiae], encoded by ade1 (YAR015W); cofactors: Mg2+; inhibited by CTP, 5-amino-1-(5-phospho-D-ribosyl)imidazole-4-carboxamide (competitive), UTP, 5-amino-1-(5-phospho-β-D-ribosyl)imidazole (competitive)
9. 5'-phosphoribosyl-4-(N-succinocarboxamide)-5-aminoimidazole => fumarate + 5-amino-1-(5-phospho-D-ribosyl)imidazole-4-carboxamide (EC 4.3.2.2)
   enzyme: 5'-phosphoribosyl-4-(N-succinocarboxamide)-5-aminoimidazole lyase [Saccharomyces cerevisiae], encoded by ade13 (YLR359W)
   enzyme: 5'-phosphoribosyl-4-(N-succinocarboxamide)-5-aminoimidazole lyase [Escherichia coli], encoded by purB (b1131); located in cytosol
   enzyme: SAICAR lyase [Methanocaldococcus jannaschii], encoded by MJ0929
   enzyme: adenylosuccinate lyase [Homo sapiens], encoded by ADSL (P30566)
10. an N10-formyltetrahydrofolate + 5-amino-1-(5-phospho-D-ribosyl)imidazole-4-carboxamide <=> a tetrahydrofolate + 5-formamido-1-(5-phospho-D-ribosyl)-imidazole-4-carboxamide (EC 2.1.2.3)
   enzyme: phosphoribosylaminoimidazolecarboxamide formyltransferase [Saccharomyces cerevisiae], encoded by ADE17 (YMR120C), ADE16 (YLR028C)
   enzyme: aminoimidazole carboxamide ribonucleotide formyltransferase [Homo sapiens], encoded by ATIC (OK/SW-cl.86)
   enzyme: AICAR transformylase [Escherichia coli], encoded by purH (b4006); located in cytosol
11. 5-formamido-1-(5-phospho-D-ribosyl)-imidazole-4-carboxamide <=> IMP + H2O (EC 3.5.4.10)
   enzyme: inosine monophosphate cyclohydrolase [Saccharomyces cerevisiae], encoded by ADE16 (YLR028C), ADE17 (YMR120C)
   enzyme: inosine monophosphate cyclohydrolase [Methanocaldococcus jannaschii], encoded by purO (MJ0626)
   enzyme: IMP cyclohydrolase [Escherichia coli], encoded by purH (b4006); located in cytosol
   enzyme: IMP cyclohydrolase [Homo sapiens], encoded by ATIC (OK/SW-cl.86)
12. IMP + H2O + NAD+ <=> XMP + NADH + H+ (EC 1.1.1.205)
   enzyme: inosine-5'-monophosphate dehydrogenase [Homo sapiens], encoded by IMPDH1 (P20839); inhibited by mizoribine 5'-monophosphate (competitive)
   enzyme: inosine-5'-monophosphate dehydrogenase, gene not recorded
   enzyme: inosine 5'-monophosphate dehydrogenase [Escherichia coli], encoded by guaB (b2508); activated by K+, Cs+, ammonium, Rb+; inhibited by ATP, GMP (competitive), ribavirin-5'-monophosphate, ppGpp (competitive), 3-deaza-GMP, XMP (competitive); located in cytosol
   enzyme: IMP dehydrogenase, gene not recorded (protein IMP dehydrogenase monomer)
   enzyme: inosine-5'-monophosphate dehydrogenase [Homo sapiens], encoded by IMPDH2 (P12268)
   enzyme: inosine 5'-monophosphate dehydrogenase [Glycine max], encoded by IMPDH
13. XMP + H2O + L-glutamine + ATP => 2 H+ + L-glutamate + GMP + diphosphate + AMP (EC 6.3.5.2)
   enzyme: GMP synthase [Saccharomyces cerevisiae], encoded by GUA1 (YMR217W)
   enzyme: xanthosine-5'-phosphate:L-glutamine amido-ligase (AMP-forming) [Escherichia coli], encoded by guaA (b2507); cofactors: Mg2+; inhibited by 5,5'-dithio-bis-2-nitrobenzoate, 6-diazo-5-oxo-L-norleucine (irreversible), tris, 3-bromopyruvate, psicofuranine (irreversible), N2-hydroxyguanosine 5'-monophosphate (competitive), diphosphate (competitive), acivicin, p-chloromercuribenzoate; located in cytosol
14. ATP + GMP <=> ADP + GDP (EC 2.7.4.8)
   enzyme: guanylate kinase [Escherichia coli], encoded by gmk (b3648); cofactors: Mg2+; activated by ammonium, K+; inhibited by AMP, dGTP (competitive), IMP, dXMP, guanosine (competitive), GDP (competitive), GTP (competitive); located in cytosol
   enzyme: GMP kinase [Saccharomyces cerevisiae], encoded by GUK1 (YDR454C); cofactors: Mg2+
   enzyme: GMP kinase [Homo sapiens], encoded by GUK1 (Q16774); located in cytosol
   enzyme: GMP kinase [Arabidopsis thaliana], encoded by AGK1 (At2g41880)
15. L-aspartate + IMP + GTP => adenylo-succinate + phosphate + GDP + 2 H+ (EC 6.3.4.4)
   enzyme: adenylosuccinate synthase [Arabidopsis thaliana], encoded by PURA (At3g57610)
   enzyme: adenylosuccinate synthetase [Escherichia coli], encoded by purA (b4177); cofactors: Mg2+; inhibited by ppGp (competitive), Zn2+, ppGpp (competitive); located in cytosol
   enzyme: adenylosuccinate synthetase [Saccharomyces cerevisiae], encoded by ade12 (YNL220W); cofactors: Mg2+; inhibited by ATP, ADP, GMP (competitive), hydroxylamine (competitive), GDP (competitive), Mn2+, chloride, Zn2+, AMP
   follows step 11
16. adenylo-succinate => AMP + fumarate (EC 4.3.2.2)
   enzyme: adenylosuccinate lyase [Methanocaldococcus jannaschii], encoded by MJ0929
   enzyme: adenylosuccinate lyase [Saccharomyces cerevisiae], encoded by ade13 (YLR359W)
   enzyme: adenylosuccinate lyase [Homo sapiens], encoded by ADSL (P30566)
   enzyme: adenylosuccinate lyase [Escherichia coli], encoded by purB (b1131); located in cytosol
17. GDP + a reduced thioredoxin => dGDP + an oxidized thioredoxin + H2O (EC 1.17.4.1)
   enzyme: GDP reductase [Arabidopsis thaliana], encoded by RNR1 (At2g21790) + RNR2A (At3g23580); cofactors: binuclear non-heme iron cluster
   enzyme: GDP reductase [Escherichia coli], encoded by nrdA (b2234) + nrdB (b2235); located in cytosol
   enzyme: GDP reductase [Homo sapiens], encoded by RRM1 (P23921) + RRM2 (P31350); cofactors: binuclear non-heme iron cluster; located in cytosol
   enzyme: GDP reductase [Saccharomyces cerevisiae], encoded by RNR2 (YJL026W) + RNR4 (YGR180C) + RNR1 (YER070W), RNR3 (YIL066C)
18. GDP + a reduced NrdH glutaredoxin-like protein => dGDP + an oxidized NrdH glutaredoxin-like protein + H2O (EC 1.17.4.1)
   enzyme: GDP reductase [Salmonella enterica], encoded by nrdF (STM2808) + nrdE (STM2807); activated by ATP (allosteric); inhibited by dATP (competitive)
   enzyme: 2'-deoxyguanosine 5'-diphosphate:oxidized NrdH glutaredoxin-like protein oxidoreductase [Escherichia coli], encoded by nrdE (b2675) + nrdF (b2676); located in cytosol
19. ATP + dGDP => ADP + dGTP (EC 2.7.4.6)
   enzyme: dGDP kinase [Escherichia coli], encoded by ndk (b2518), adk (b0474); located in cytosol
   enzyme: dGDP kinase [Arabidopsis thaliana], encoded by NDPK1 (At4g09320)
   enzyme: dGDP kinase [Homo sapiens], encoded by NME1 (P15531) + NME2 (P22392)
   enzyme: dGDP kinase [Saccharomyces cerevisiae], encoded by YNK1 (YKL067W)
   follows step 17
20. ADP + a reduced thioredoxin => dADP + an oxidized thioredoxin + H2O (EC 1.17.4.1)
   enzyme: ADP reductase [Homo sapiens], encoded by RRM1 (P23921) + RRM2 (P31350); cofactors: binuclear non-heme iron cluster; located in cytosol
   enzyme: ADP reductase [Saccharomyces cerevisiae], encoded by RNR2 (YJL026W) + RNR4 (YGR180C) + RNR1 (YER070W), RNR3 (YIL066C)
   enzyme: ADP reductase [Escherichia coli], encoded by nrdA (b2234) + nrdB (b2235); located in cytosol
   enzyme: ADP reductase [Arabidopsis thaliana], encoded by RNR1 (At2g21790) + RNR2A (At3g23580); cofactors: binuclear non-heme iron cluster
21. ADP + a reduced NrdH glutaredoxin-like protein => dADP + an oxidized NrdH glutaredoxin-like protein + H2O (EC 1.17.4.1)
   enzyme: 2'-deoxyadenosine 5'-diphosphate:oxidized NrdH glutaredoxin-like protein oxidoreductase [Escherichia coli], encoded by nrdE (b2675) + nrdF (b2676); located in cytosol
   enzyme: ADP reductase [Salmonella enterica], encoded by nrdF (STM2808) + nrdE (STM2807)
22. ATP + dADP => ADP + dATP (EC 2.7.4.6)
   enzyme: dADP kinase [Escherichia coli], encoded by ndk (b2518); located in cytosol
   enzyme: dADP kinase [Arabidopsis thaliana], encoded by NDPK1 (At4g09320)
   enzyme: dADP kinase [Saccharomyces cerevisiae], encoded by YNK1 (YKL067W)
   enzyme: dADP kinase [Homo sapiens], encoded by NME1 (P15531) + NME2 (P22392)
   follows step 20
23. ATP + GDP => ADP + GTP (EC 2.7.4.6)
   enzyme: GDP kinase [Saccharomyces cerevisiae], encoded by YNK1 (YKL067W)
   enzyme: GDP kinase [Escherichia coli], encoded by ndk (b2518), adk (b0474); located in cytosol
   enzyme: GDP kinase [Homo sapiens], encoded by NME1 (P15531) + NME2 (P22392)
   enzyme: GDP kinase [Arabidopsis thaliana], encoded by NDPK1 (At4g09320)
24. formate + GTP + H+ => dGTP + CO2 + H2O (EC 1.1.98.6)
   enzyme: GTP reductase [Escherichia coli], encoded by nrdD (b4238); activated by dTTP; inhibited by dATP; located in cytosol
25. ATP + AMP <=> 2 ADP (EC 2.7.4.3)
   enzyme: AMP kinase [Homo sapiens], encoded by AK5 (Q9Y6K8); located in cytosol
   enzyme: AMP kinase, gene not recorded (protein adenylate kinase)
   enzyme: adenylate kinase [Escherichia coli], encoded by adk (b0474); cofactors: Mg2+; activated by Mg2+; inhibited by 3'-O-(4-benzoyl)-benzoic-adenosine 5'-triphosphate (competitive), P1,P5-bis(5'-adenosyl) pentaphosphate, PTSH-PHOSPHORYLATED (allosteric); located in cytosol
   enzyme: AMP kinase [Saccharomyces cerevisiae], encoded by ADK1 (YDR226W); cofactors: Mg2+; located in cytosol
   enzyme: adenylate kinase [Arabidopsis thaliana], encoded by AAK6
26. formate + ATP + H+ => CO2 + dATP + H2O (EC 1.1.98.6)
   enzyme: ATP reductase [Escherichia coli], encoded by nrdD (b4238); activated by dGTP; inhibited by dTTP, dATP; located in cytosol

Genes (58): purF, ADE4, PPAT, GART, ADE5,7, purD, purT, PFAS, ADE6, purL, purM, purK, purE, PAICS, purC, ade1, ade13, purB, MJ0929, ADSL, ADE17, ATIC, ADE16, purH, purO, IMPDH1, guaB, IMPDH2, IMPDH, GUA1, guaA, gmk, GUK1, AGK1, PURA, purA, ade12, RNR1, RNR2A, nrdA, nrdB, RRM1, RRM2, RNR2, RNR4, RNR3, nrdF, nrdE, ndk, NDPK1, NME1, NME2, adk, YNK1, nrdD, AK5, ADK1, AAK6

This is the pathway superpathway of purine nucleotides de novo biosynthesis II

Identifier: DENOVOPURINE2-PWY
Pathway class: Purine Nucleotide De Novo Biosynthesis
Part of: superpathway of histidine, purine, and pyrimidine biosynthesis
Sub-pathways: superpathway of adenosine nucleotides de novo biosynthesis II; superpathway of guanosine nucleotides de novo biosynthesis II; inosine-5'-phosphate biosynthesis I; 5-aminoimidazole ribonucleotide biosynthesis II
Linked pathways: 5-amino-1-(5-phospho-β-D-ribosyl)imidazole -> superpathway of thiamine diphosphate biosynthesis I
Expected taxonomic range: Bacteria
Key reactions: 5-(carboxyamino)imidazole ribonucleotide synthase; N5-carboxyaminoimidazole ribonucleotide mutase; AICAR transformylase; GTP reductase; 2'-deoxyguanosine 5'-diphosphate:oxidized NrdH glutaredoxin-like protein oxidoreductase; GTP reductase; 2'-deoxyguanosine 5'-diphosphate:oxidized NrdH glutaredoxin-like protein oxidoreductase; ATP reductase; 2'-deoxyadenosine 5'-diphosphate:oxidized NrdH glutaredoxin-like protein oxidoreductase; ATP reductase; 2'-deoxyadenosine 5'-diphosphate:oxidized NrdH glutaredoxin-like protein oxidoreductase
References: PMID 2404765, 8938402, 11737647, 9150241

Summary:
Purine nucleotides participate in many aspects of cellular metabolism including the structure of DNA and RNA, serving as enzyme cofactors, functioning in cellular signaling, acting as phosphate group donors, and generating cellular energy. Maintenance of the proper balance of intracellular pools of these nucleotides is critical to normal function. This occurs through a combination of de novo biosynthesis and salvage pathways for pre-existing purine bases, nucleosides and nucleotides.

The de novo biosynthetic pathway for purine nucleotides is highly conserved among organisms, but its regulation and the organization of the genes encoding the enzymes vary. This fourteen step pathway contains ten steps that branch at IMP to form AMP and GMP, each in two steps. Regulation of the pathway has been well studied in microbes such as Escherichia coli, Bacillus subtilis and Saccharomyces cerevisiae, but little is known about its regulation in higher eukaryotes (metazoa, and plants [PMID 8938402]). The pathway appears to vary in archaea [PMID 9150241]. Some organisms, such as the mycoplasmas, do not biosynthesize purine and pyrimidine bases de novo and must rely on salvage pathways [PMID 11737647].

In bacterial systems genetic studies indicate that the majority of de novo purine biosynthetic genes are unlinked but may act as a single unit of regulation controlled by the PurR transcriptional repressor protein. In Escherichia coli the 14 reactions involved in the de novo synthesis of AMP and GMP are catalyzed by 12 known genes. These genes occur mostly as unlinked single units or as small functional operons carrying two or, at the most, three structural genes each. The purR gene encodes the repressor controlling the synthesis of all of these enzymes. Sequences similar to the protected region (PUR box) in purF are present in the regulatory regions of purMN. The expression of purR was shown to be autoregulated, probably through blocking of transcription elongation by binding of PurR to the two PUR boxes. So far, six genes/operons have been reported to contain PUR box-like sequences. The purine biosynthetic pathway is controlled by feedback regulation of activity as well as at the level of transcription [PMID 2404765].

Reactions that convert ADP to ATP are found in multiple pathways, including fueling pathways such as anaerobic respiration, TCA-aerobic respiration, fermentation, and glycolysis, and are thus not included in this pathway.
